Biological function of extracellular HMGB1 is redox dependent
Thiol--Disulfide Exchange Reactions in the Mammalian Extracellular Environment. Michael C. Yi, et al. Annu Rev Chem Biomol Eng. ;7:197-222. PMC4899241, F6

The biological function of extracellular HMGB1 is redox dependent. HMGB1 contains three cysteines: two in the A box domain (Cys23 and Cys45) and one in the B box domain (Cys106). Fully reduced extracellular HMGB1 forms a heterodimer with CXCL12, which engages with CXCR4 to activate downstream signaling pathways, such as the PI3K pathway, leading to the chemotaxis of leukocytes (). A disulfide bond can form between Cys23 and Cys45. This variant of HMGB1 can bind to RAGE () and TLR4 () to activate the NF-κB pathway and induce production of proinflammatory cytokines. Terminal oxidation of Cys106 to −SO3H restricts the cytokine-stimulating activity of HMGB1 and is found after inflammation has resolved (). Abbreviations: Cys, cysteine; HMGB1, high-mobility group box 1; PI3K, phosphatidylinositol-3 kinase; RAGE, receptor for advanced glycation end products; TLR4, Toll-like receptor-4.

Automatic matches of the figure's words to Homo sapiens gene names (unchecked): HMGB1, CXCL12, TIRAP
